MNXR189438: cholesterol 25-monooxygenase

Reaction: AH2 (MNXM1105763) + cholesterol (MNXM726122) + O2 (MNXM735438) = A (MNXM35) + 25-hydroxycholesterol (MNXM740834) + H2O (WATER)
Not balanced or not checked.
Compounds:
- AH2 (MNXM1105763; chebi:17499), H4*, charge 0, SMILES [H][*]([H])([H])[H]
- cholesterol (MNXM726122; chebi:16113), C27H46O, charge 0, SMILES CC(C)CCC[C@@H](C)[C@H]1CC[C@H]2[C@@H]3CC=C4C[C@@H](O)CC[C@]4(C)[C@H]3CC[C@]12C
- O2 (MNXM735438; chebi:15379), O2, charge 0, SMILES O=O
- A (MNXM35; chebi:13193), H4*, charge 0, SMILES [H][*]([H])([H])[H]
- 25-hydroxycholesterol (MNXM740834; chebi:42977), C27H46O2, charge 0, SMILES C[C@H](CCCC(C)(C)O)[C@H]1CC[C@H]2[C@@H]3CC=C4C[C@@H](O)CC[C@]4(C)[C@H]3CC[C@]12C
- H2O (WATER; mnx:WATER), H2O, charge 0, SMILES [H]O[H]
EC numbers: 1.14.99.38 (cholesterol 25-monooxygenase)

The same reaction in each source database:
- Rhea 21104: cholesterol + AH2 + O2 = 25-hydroxycholesterol + A + H2O
